Caption: Glycolysis pathway and TCA cycle in response to HSAF. The red asterisk indicates key pacemaker enzyme for the pathways. The red arrow represents the exergonic reaction. One square denotes one gene in related reaction and its color implies the gene’s expression level. The asterisks (*) indicate the key reaction. FC (Fold change of RPKM (HSAF)/RPKM (CK)), PGI1 (glucose-6-phosphate isomerase), FBA1 (fructose-bisphosphate aldolase), FBP1 (fructose-1,6-bisphosphatase), TDH1 (glyceraldehyde-3-phosphate dehydrogenase), PGK1 (phosphoglycerate kinase), ENO1 (enolase), PYK1(pyruvate kinase), PDA1 (pyruvate dehydrogenase E1 component alpha subunit), PDB1 (pyruvate dehydrogenase E1 component beta subunit), PDC (pyruvate decarboxylase), CIT1 (citrate synthase), ACO1 (aconitate hydratase), IDH1 (isocitrate dehydrogenase), IDH2 (isocitrate dehydrogenase), KGD1 (2-oxoglutarate dehydrogenase), SDH1 (succinate dehydrogenase), SDH2 (succinate dehydrogenase), FUM1 (fumarate hydratase), MDH1 (malate dehydrogenase). For the metabolites (red fonts), these abbreviations represent: glucose-6-P (glucose 6-phosphate), gluconate-6-P (gluconate-6-phosphate), fructose-6-P (fructose 6-phosphate), FBP (fructose 1,6-bisphosphate), G3P (glyceraldehyde 3-phosphate), 1,3 BPG (glycerate 1,3-diphosphate), PG (phosphoglycerate), PEP (phosphoenolpyruvate), PYR (pyruvate), Acetyl-CoA (acetyl coenzyme A), CIT (citrate), ISOCIT (iso-citrate), α-KG (alpha-ketoglutarate), SUC (succinate), FUM (fumarate), MAL (malate), OAA (oxaloacetate).
Paper: Transcriptomics Analysis of the Chinese Pear Pathotype of Alternaria alternata Gives Insights into Novel Mechanisms of HSAF Antifungal Activities. Feng He, et al. Int J Mol Sci. 2018 Jul;19(7):1841. PMC6073358, F6
Pathway figure: Glycolysis pathway and TCA cycle in response to HSAF
